The androgen signaling pathway
Targeting Alternative Sites on the Androgen Receptor to Treat Castration-Resistant Prostate Cancer. Nada Lallous, et al. Int J Mol Sci. 2013 Jun;14(6):12496-12519. PMC3709796, F1

The androgen signaling pathway. The androgen receptor (AR) domains are labeled as: N—N-terminal domain (NTD); D—DNA binding (DBD); L—ligand binding domain (LBD). Locally produced dihydrotestosterone (DHT) interacts with the androgen receptor to facilitate release of heat shock proteins (HSP), N/C dimerization and exposure of a nuclear localization signal (NLS) required for interaction with importin-α and nuclear translocation. Inside the nucleus, the AR exists in equilibrium between monomers and dimers. Although it is unclear which form(s) are required for DNA binding, the AR exists as a dimer when bound to androgen response elements (AREs). DNA binding causes the N/C interactions to be lost, allowing the recruitment of transcription initiation and bridging factors, such as CREB binding protein (CBP), the transcription activator p300 and the AR-associated protein 70 (ARA70) to the AR. RNA-Polymerase II (RNAP2) can then transcribe AR-dependent genes.

Candidate Homo sapiens genes, from OCR of the figure and alias matching: DNAJB1, TRAP1, OPN1LW, EFNA5, EP300, TMPRSS2, HSP90AB1, HSP90B1, NCOA4
